Ascorbic Acid
Mesocricetus auratus, Comparative Toxicogenomics Database, MeSH D001205

Effects on cell and tissue processes:
- [[Coconut Oil co-treated with Cholesterol, Dietary co-treated with Cholic Acid] results in decreased cell redox homeostasis] which results in decreased abundance of Ascorbic Acid, in Liver (PMID 26004525)
- [[Coconut Oil co-treated with Cholesterol, Dietary co-treated with Cholic Acid] results in decreased cell redox homeostasis] which results in decreased abundance of Ascorbic Acid, in Heart (PMID 26004525)
- [[Coconut Oil co-treated with Cholesterol, Dietary co-treated with Cholic Acid] results in decreased cell redox homeostasis] which results in decreased abundance of Ascorbic Acid, in Aorta (PMID 26004525)
- geraniol inhibits the reaction [[[Coconut Oil co-treated with Cholesterol, Dietary co-treated with Cholic Acid] results in decreased cell redox homeostasis] which results in decreased abundance of Ascorbic Acid], in Liver (PMID 26004525)
- geraniol inhibits the reaction [[[Coconut Oil co-treated with Cholesterol, Dietary co-treated with Cholic Acid] results in decreased cell redox homeostasis] which results in decreased abundance of Ascorbic Acid], in Heart (PMID 26004525)
- geraniol inhibits the reaction [[[Coconut Oil co-treated with Cholesterol, Dietary co-treated with Cholic Acid] results in decreased cell redox homeostasis] which results in decreased abundance of Ascorbic Acid], in Aorta (PMID 26004525)
- [9,10-Dimethyl-1,2-benzanthracene affects L-ascorbic acid metabolic process] which results in decreased abundance of Ascorbic Acid, in Plasma (PMID 33347680, 35243731)
- [9,10-Dimethyl-1,2-benzanthracene affects L-ascorbic acid metabolic process] which results in increased abundance of Ascorbic Acid, in Cheek (PMID 33347680)
- [9,10-Dimethyl-1,2-benzanthracene affects L-ascorbic acid metabolic process] which results in increased abundance of Ascorbic Acid, in Mouth Mucosa (PMID 35243731)
- Cisplatin inhibits the reaction [[9,10-Dimethyl-1,2-benzanthracene affects L-ascorbic acid metabolic process] which results in decreased abundance of Ascorbic Acid], in Plasma (PMID 35243731)
- Cisplatin inhibits the reaction [[9,10-Dimethyl-1,2-benzanthracene affects L-ascorbic acid metabolic process] which results in increased abundance of Ascorbic Acid], in Mouth Mucosa (PMID 35243731)
- gingerol inhibits the reaction [[9,10-Dimethyl-1,2-benzanthracene affects L-ascorbic acid metabolic process] which results in decreased abundance of Ascorbic Acid], in Plasma (PMID 33347680)
- gingerol inhibits the reaction [[9,10-Dimethyl-1,2-benzanthracene affects L-ascorbic acid metabolic process] which results in increased abundance of Ascorbic Acid], in Cheek (PMID 33347680)
- nerolidol inhibits the reaction [[9,10-Dimethyl-1,2-benzanthracene affects L-ascorbic acid metabolic process] which results in decreased abundance of Ascorbic Acid], in Plasma (PMID 35243731)
- nerolidol inhibits the reaction [[9,10-Dimethyl-1,2-benzanthracene affects L-ascorbic acid metabolic process] which results in increased abundance of Ascorbic Acid], in Mouth Mucosa (PMID 35243731)
